RAD52 (Homo sapiens): relations recorded in PhosphoSitePlus

RAD52 has its phosphorylation controlled by ABL1 [PMID 12379650, 21804533, 23836560].